A KEGG ortholog group

Functional classification
  KEGG Orthology (KO) > Brite Hierarchies > Protein families: genetic information processing > Chaperones and folding catalysts
  Chaperones and folding catalysts > Other chaperones and cochaperones > Others

The ortholog described above: protein PHOX
KEGG ortholog K26538
Symbol: PHOX

Genes in model organisms
  Arabidopsis thaliana (thale cress): Phox2, Phox1, Phox4, Phox3
  Oryza sativa japonica (Japanese rice): 4345203, 4346468, 4347818, 9268907

References
  Kurth EG et al. Myosin-driven transport network in plants. Proc Natl Acad Sci U S A 114:E1385-E1394 (2017) doi:10.1073/pnas.1620577114
  Prasad BD et al. In silico identification of carboxylate clamp type tetratricopeptide repeat proteins in Arabidopsis and rice as putative co-chaperones of Hsp90/Hsp70. PLoS One 5:e12761 (2010) doi:10.1371/journal.pone.0012761
